MNXR199770: reaction in the MetaNetX namespace

Reaction: (5S)-3-carboxymethyl-3,5-dihydroxy-6,6-dimethyl-3-acetyl-heptanoyl-[AprC acyl-carrier protein] + H(+) + a soluble [acyl-carrier protein] = (5S)-5-hydroxy-6,6-dimethyl-3-oxoheptanoyl-[AprC acyl-carrier protein] + an acetyl-[acp] + H2O
Mass and charge balanced.
Compounds:
- (5S)-3-carboxymethyl-3,5-dihydroxy-6,6-dimethyl-3-acetyl-heptanoyl-[AprC acyl-carrier protein] (MNXM1562617; metacycM:3-Ac-3-5-DiOH-6-6-DiMe-Heptanoyl-AprC), C25H42N3O13PS*2, charge -2, SMILES [*]N[C@@H](COP(=O)([O-])OCC(C)(C)[C@@H](O)C(=O)NCCC(=O)NCCSC(=O)CC(O)(CC(=O)[O-])C[C@H](O)C(C)(C)C)C([*])=O
- H(+) (MNXM1; mnx:PROTON), H, charge 1, SMILES [H+]
- a soluble [acyl-carrier protein] (MNXM740695; metacycM:ACP), C14H25N3O8PS*2, charge -1, SMILES [*]N[C@@H](COP(=O)([O-])OCC(C)(C)[C@@H](O)C(=O)NCCC(=O)NCCS)C([*])=O
- (5S)-5-hydroxy-6,6-dimethyl-3-oxoheptanoyl-[AprC acyl-carrier protein] (MNXM1562652; metacycM:5-Hydroxy-6-6-DiMethyl-3-Oxo-Heptanoyl-AprC), C23H39N3O11PS*2, charge -1, SMILES [*]N[C@@H](COP(=O)([O-])OCC(C)(C)[C@@H](O)C(=O)NCCC(=O)NCCSC(=O)CC(=O)C[C@H](O)C(C)(C)C)C([*])=O
- an acetyl-[acp] (MNXM727675; metacycM:ACETYL-ACP), C16H27N3O9PS*2, charge -1, SMILES [*]N[C@@H](COP(=O)([O-])OCC(C)(C)[C@@H](O)C(=O)NCCC(=O)NCCSC(C)=O)C([*])=O
- H2O (WATER; mnx:WATER), H2O, charge 0, SMILES [H]O[H]
EC numbers: 2.3.3.g

The same reaction in each source database:
- MetaCyc RXN-23078: an acetyl-[acp] + (5S)-5-hydroxy-6,6-dimethyl-3-oxoheptanoyl-[AprC acyl-carrier protein] + H2O => (5S)-3-carboxymethyl-3,5-dihydroxy-6,6-dimethyl-3-acetyl-heptanoyl-[AprC acyl-carrier protein] + a soluble [acyl-carrier protein] + H+
